Androstenedione
Chrysemys picta, Comparative Toxicogenomics Database, MeSH D000735

Interactions in context:
- Androstenedione binds to and results in increased activity of AR protein (PMID 33049310)
- Androstenedione binds to and results in increased activity of ESR1 protein (PMID 33049310)
